Sco-GEM: PEP-dependent transporter
Organism: Streptomyces coelicolor A3(2)
1 reaction and 5 genes.
The model file names no subsystems; reactions are grouped by the subsystem or pathway that their identifiers have in BiGG, VMH, KEGG or MetaCyc, so a group may be only a fragment of its pathway.

1. D-sorbitol transport via PEP:PTS (SBTpts), EC 2.7.1.69
   Phosphoenolpyruvate [cytoplasm] + D-Sorbitol [extracellular] → Pyruvate [cytoplasm] + Sorbitol 6-phosphate [cytoplasm]
   Genes: malX [SCO0434] and SC1A8A.10 [SCO1390] and SCE19A.06 [SCO2906] and SCE19A.07 [SCO2907] and SCE22.13c [SCO3196]